HECW2 (HECT, C2 and WW domain containing E3 ubiquitin protein ligase 2)
Signalling relations curated in SPIKE. Organism: Homo sapiens.

Interacts with: UCHL3 (IP) [PMID 16713569]